Organism: Homo sapiens
Source: CollecTRI2
Regulator class: transcription cofactor
Content: signed links from curated resources and from text mining of abstracts (ExTRI2); counts in brackets are statements of an increase or a decrease

Activated targets (36):
- PPARG (peroxisome proliferator activated receptor gamma): ExTRI2; PMID 24523408
- TERT (telomerase reverse transcriptase): ExTRI2; PMID 33305480
- BCL6 (BCL6 transcription repressor): ExTRI2; PMID 24155205
- DNMT3A (DNA methyltransferase 3 alpha): ExTRI2 (2 up, 0 down); PMID 37885030
- AGPS (alkylglycerone phosphate synthase): ExTRI2; PMID 29805677
- SLC7A11 (solute carrier family 7 member 11): ExTRI2 (2 up, 0 down); PMID 37927237
- CCL3 (C-C motif chemokine ligand 3): ExTRI2; PMID 36803376
- EZH2 (enhancer of zeste 2 polycomb repressive complex 2 subunit): ExTRI2; PMID 37622244
- SMURF1 (SMAD specific E3 ubiquitin protein ligase 1): ExTRI2; PMID 25596283
- SMAD4 (SMAD family member 4): ExTRI2; PMID 28160566
- STAT5A (signal transducer and activator of transcription 5A): ExTRI2; PMID 30150789
- LINC00668 (long independently transcribed non-coding RNA 668): ExTRI2; PMID 32117742
- INS (insulin): ExTRI2; PMID 37838950
- STAT6 (signal transducer and activator of transcription 6): ExTRI2; PMID 25952120, 30150789
- PIM1 (Pim-1 proto-oncogene, serine/threonine kinase): ExTRI2; PMID 30150789
- SNAI2 (snail family transcriptional repressor 2): ExTRI2 (2 up, 0 down); PMID 30509125
- MYB (MYB proto-oncogene, transcription factor): ExTRI2; PMID 35659274
- AGTR1 (angiotensin II receptor type 1): ExTRI2, TRRUST (5 up, 0 down); PMID 18603592, 24918049, 30150789, 24815690
- CXCL10 (C-X-C motif chemokine ligand 10): ExTRI2; PMID 36803376
- ANG (angiogenin): ExTRI2; PMID 22396537
- MIR221 (microRNA 221): ExTRI2; PMID 24155205, 22396537
- CD44 (CD44 molecule (IN blood group)): ExTRI2; PMID 23995791
- BUB1 (BUB1 mitotic checkpoint serine/threonine kinase): ExTRI2; PMID 35659274
- CXCL16 (C-X-C motif chemokine ligand 16): ExTRI2; PMID 22396537
- GLP1R (glucagon like peptide 1 receptor): ExTRI2 (2 up, 0 down); PMID 37838950
- E2F1 (E2F transcription factor 1): ExTRI2 (3 up, 0 down); PMID 25627688
- TFAP2A (transcription factor AP-2 alpha): ExTRI2; PMID 24523408
- MMP2 (matrix metallopeptidase 2): ExTRI2 (2 up, 0 down); PMID 30214229, 28160566
- SMAD2 (SMAD family member 2): ExTRI2; PMID 28160566
- HIF1A (hypoxia inducible factor 1 subunit alpha): ExTRI2 (3 up, 0 down); PMID 37622244
- TGFB1 (transforming growth factor beta 1): ExTRI2 (2 up, 0 down); PMID 30642630, 30150789
- CCNA2 (cyclin A2): ExTRI2; PMID 25627688
- CCL2 (C-C motif chemokine ligand 2): ExTRI2; PMID 36803376
- CXCL3 (C-X-C motif chemokine ligand 3): ExTRI2 (2 up, 0 down); PMID 36803376
- RHOA (ras homolog family member A): ExTRI2 (2 up, 0 down); PMID 30753603, 35765111
- POU5F1 (POU class 5 homeobox 1): ExTRI2; PMID 34000451

Repressed targets (18):
- AKT1 (AKT serine/threonine kinase 1): ExTRI2; PMID 35972612
- APC (APC regulator of Wnt signaling pathway): ExTRI2; PMID 20883704, 17909068
- ASPRV1 (aspartic peptidase retroviral like 1): ExTRI2; PMID 31860636
- CCND1 (cyclin D1): ExTRI2; PMID 37885030, 28160566
- CDH1 (cadherin 1): ExTRI2 (0 up, 2 down); PMID 37885030, 30509125
- CDH2 (cadherin 2): ExTRI2; PMID 30509125
- CLDN1 (claudin 1): ExTRI2; PMID 30509125
- FOXA2 (forkhead box A2): ExTRI2; PMID 31891682
- GAS6 (growth arrest specific 6): ExTRI2; PMID 35972612
- GPX4 (glutathione peroxidase 4): ExTRI2 (1 up, 1 down); PMID 36453257, 35320827
- HSPA5 (heat shock protein family A (Hsp70) member 5): ExTRI2 (0 up, 4 down); PMID 35320827
- IGFBP3 (insulin like growth factor binding protein 3): ExTRI2, SIGNOR (2 up, 1 down); PMID 23878061
- MGLL (monoglyceride lipase): ExTRI2; PMID 26997225
- MIR127 (microRNA 127): ExTRI2 (0 up, 3 down); PMID 24155205
- PTPN23 (protein tyrosine phosphatase non-receptor type 23): ExTRI2; PMID 31497746
- ROCK2 (Rho associated coiled-coil containing protein kinase 2): ExTRI2; PMID 37566742
- VIM (vimentin): ExTRI2; PMID 30509125
- YWHAB (tyrosine 3-monooxygenase/tryptophan 5-monooxygenase activation protein beta): ExTRI2; PMID 33588586

Targets with no sign in the literature, given a positive sign by the database's default rules (13):
- CCL19 (C-C motif chemokine ligand 19): ExTRI2; PMID 36566329
- CTNNB1 (catenin beta 1): ExTRI2; PMID 17909068
- GDF15 (growth differentiation factor 15): ExTRI2; PMID 37147528
- IL4 (interleukin 4): ExTRI2; PMID 25952120
- MIR34A (microRNA 34a): ExTRI2; PMID 24155205
- MMP7 (matrix metallopeptidase 7): ExTRI2; PMID 28160566
- NFE2L2 (NFE2 like bZIP transcription factor 2): ExTRI2; PMID 37202791
- PGAM5 (PGAM family member 5, mitochondrial serine/threonine protein phosphatase): ExTRI2; PMID 35433434
- PTBP1 (polypyrimidine tract binding protein 1): ExTRI2; PMID 31253583
- SIGLEC1 (sialic acid binding Ig like lectin 1): ExTRI2; PMID 12523830
- SREBF2 (sterol regulatory element binding transcription factor 2): ExTRI2; PMID 31978555
- TINCR (TINCR ubiquitin domain containing): ExTRI2; PMID 30642630
- UCA1 (urothelial cancer associated 1): ExTRI2; PMID 30321081

Regulator: SND1 (staphylococcal nuclease and tudor domain containing 1)
